Pathway figure: The flavonoid metabolic pathway of the jujube cultivars ‘Tailihong’ and ‘Junzao’
Paper: Comparative Analysis of Pigments, Phenolics, and Antioxidant Activity of Chinese Jujube (Ziziphus jujuba Mill.) during Fruit Development. Qianqian Shi, et al. Molecules. 2018 Aug;23(8):1917. PMC6222768, Figure 3

Caption: The flavonoid metabolic pathway of the jujube cultivars ‘Tailihong’ and ‘Junzao’. Enzyme names are abbreviated as follows: phenylalanine ammonia-lyase (PAL); chalcone synthase (CHS); chalcone isomerase (CHI); flavanone 3-hydroxylase (F3H); flavonoid 3′-hydroxylase (F3′H); flavonoid 3′,5′-hydroxylase (F3′5′H) dihydroflavonol4-reductase (DFR); anthocyanidin synthase (ANS); flavonol synthase (FLS); leucoanthocyanidin reductase (LAR); anthocyanidin reductase (ANR); UDP glycose: flavonoid 3-O-glucosyl transferase (UFGT). Figure based on reference [].
